MNXR154602: Efflux of AM19-cyclosporine into hepatic vein

Reaction: AM19 (cyclosporine) (MNXM744604) [side 1] = AM19 (cyclosporine) (MNXM744604) [side 2]
Mass and charge balanced. Transport between compartments.
Compounds:
- AM19 (cyclosporine) (MNXM744604; biggM:am19cs), C62H111N11O14, charge 0, SMILES CCC1NC(=O)C(C(O)C(C)C/C=C/CO)N(C)C(=O)C(C(C)C)N(C)C(=O)C(CC(C)C)N(C)C(=O)C(CC(C)CO)N(C)C(=O)C(C)NC(=O)C(C)NC(=O)C(CC(C)C)N(C)C(=O)C(C(C)C)NC(=O)C(CC(C)C)N(C)C(=O)CN(C)C1=O

The same reaction in each source database:
- BiGG AM19CSitr: AM19 (cyclosporine) [cytosol] = AM19 (cyclosporine) [endoplasmic reticulum]
- BiGG Am19CStev (Efflux of AM19-cyclosporine into hepatic vein): AM19 (cyclosporine) [extracellular] = AM19 (cyclosporine) [cytosol]
- BiGG EX_am19cs_e (Exchange reaction for AM19-cyclosporine in hepatic vein): AM19 (cyclosporine) [model boundary] = AM19 (cyclosporine) [extracellular]
